a monovalent inorganic cation (cpd43755) in ModelSEED biochemistry

MetaCyc Monovalent-Inorganic-Cations

Formed in:
- H+ [outside] + a monovalent inorganic cation [inside] <=> H+ [inside] + a monovalent inorganic cation [outside] (rxn58618)